# PRKCI
Type: protein
Organism: Homo sapiens
Identifier: P41743
Protein name: Protein kinase C iota type

Targets:
1. PRKCI up-regulates the activity of CDK7 by phosphorylation at Thr170. PMID 31784510
2. PRKCI up-regulates ECT2 by phosphorylation at Thr359. PMID 21189248
3. PRKCI up-regulates EZR by phosphorylation at Thr567. PMID 18270268
4. PRKCI up-regulates the activity of GLI1 by phosphorylation. PMID 26343727
5. PRKCI up-regulates the activity of LLGL1 by phosphorylation at Ser659. PMID 12725730
6. PRKCI up-regulates the activity of LLGL2 by phosphorylation at Ser653. PMID 12725730
7. PRKCI stabilizes PARD6A by phosphorylation at Ser345. PMID 23249950
8. PRKCI up-regulates the activity of VIM by phosphorylation at Ser34. PMID 33525953
9. PRKCI down-regulates BAD by phosphorylation at Ser99, Ser75, Ser118. PMID 21419810
10. PRKCI down-regulates the activity of FBXW7 by phosphorylation at Ser18. PMID 28850619
11. PRKCI down-regulates the activity of MAPT by phosphorylation at Ser324. PMID 10090741
12. PRKCI down-regulates the activity of NOS3 by phosphorylation at Thr495. PMID 24379783
13. PRKCI down-regulates NUMB by phosphorylation. PMID 17609107